RENBP (renin binding protein)
Signalling relations curated in SPIKE. Organism: Homo sapiens.

Interacts with: ZBED1 (IP) [PMID 16189514, 16713569]